# dibenzothiophene-5,5-dioxide,FMNH2:oxygen oxidoreductase
KEGG reaction R11164

## Equation
Dibenzothiophene-5,5-dioxide + Reduced FMN + Oxygen + NADH <=> 2'-Hydroxybiphenyl-2-sulfinate + FMN + H2O + NAD+ + H+

## Compounds
H2O (C00001, H2O)
NAD+ (C00003, C21H28N7O14P2)
NADH (C00004, C21H29N7O14P2)
Oxygen (C00007, O2)
FMN (C00061, C17H21N4O9P)
H+ (C00080, H)
Reduced FMN (C01847, C17H23N4O9P)
2'-Hydroxybiphenyl-2-sulfinate (C06742, C12H10O3S)
Dibenzothiophene-5,5-dioxide (C21150, C12H8O2S)

## Substrate-product pairs
FMN / Reduced FMN (RC00126)
2'-Hydroxybiphenyl-2-sulfinate / Dibenzothiophene-5,5-dioxide (RC03381)

## Enzymes
dibenzothiophene sulfone monooxygenase (EC 1.14.14.22)

## Comment
three-step reaction (see R12756+R12538+R12539)

## Cross-references
RHEA: 12315
